Organism: Neisseria gonorrhoeae

Member: Serine hydroxymethyltransferase, gene glyA, UniProt Q9XB01, EC 2.1.2.1
  (6R)-5,10-methylene-5,6,7,8-tetrahydrofolate + glycine + H2O = (6S)-5,6,7,8-tetrahydrofolate + L-serine [RHEA:15481]
  Cofactors: pyridoxal 5'-phosphate
  Location: Cytoplasm
  Evidence for the pathway: by sequence model

Pathway: tetrahydrofolate interconversion (one-carbon metabolism) in Neisseria gonorrhoeae.
